MetaCyc pathway: D-mannose degradation

1 reaction in ModelSEED biochemistry, ordered through shared intermediates.

1. rxn15270 | D-mannose-6-phosphate aldose-ketose-isomerase | D-mannose-6-phosphate <=> beta-D-Fructose 6-phosphate | EC 5.3.1.8; dG'0 0.7 +/- 0.3 kcal/mol (openTECR)

Classes: GDP-sugar Biosynthesis; Ascorbate Biosynthesis; Sugar Alcohol Biosynthesis; Sugar Derivative Biosynthesis; Sugar Alcohol Degradation; Polysaccharide Degradation; Polymeric Compound Degradation; Sugar Nucleotide Biosynthesis; Sugar Degradation; Sugar Derivative Degradation; Sugar Biosynthesis; Vitamin Biosynthesis; Carbohydrate Degradation; Generation of Precursor Metabolite and Energy; Secondary Metabolite Degradation; Carbohydrate Biosynthesis; Cofactor, Prosthetic Group, Electron Carrier, and Vitamin Biosynthesis; Degradation/Utilization/Assimilation; Secondary Metabolite Biosynthesis

Contained in: β-1,4-D-mannosyl-N-acetyl-D-glucosamine degradation; mannitol degradation II; GDP-mannose biosynthesis; β-(1,4)-mannan degradation; L-ascorbate biosynthesis I (L-galactose pathway); 1,5-anhydrofructose degradation; colanic acid building blocks biosynthesis; superpathway of GDP-mannose-derived O-antigen building blocks biosynthesis